Organism: Homo sapiens
Source: CancerGeneCensus, mutation type

Members (8):
1. ERG, KAT6A, LMO1, MYC, NSD3, NTRK1, RAF1, YAP1

Category: A;T